Participants:
- 12-hydroxy-(5Z,8Z,10E,14Z)-eicosatetraenoate [12-HETE(1−)]: CHEBI:90718; formula C20H31O3, charge -1; SMILES CCCCC/C=C\CC(O)/C=C/C=C\C/C=C\CCCC(=O)[O-]
- reduced [NADPH--hemoprotein reductase]: GENERIC:11964; reactive part FMNH2 (CHEBI:57618)
- O2 [dioxygen]: CHEBI:15379; formula O2, charge 0; SMILES O=O
- 12,20-dihydroxy-(5Z,8Z,10E,14Z)-eicosatetraenoate [12,20-DiHETE(1−)]: CHEBI:90719; formula C20H31O4, charge -1; SMILES O=C([O-])CCC/C=C\C/C=C\C=C\C(O)C/C=C\CCCCCO
- oxidized [NADPH--hemoprotein reductase]: GENERIC:11965; reactive part FMN (CHEBI:58210)
- H2O [water]: CHEBI:15377; formula H2O, charge 0; SMILES O
- H(+) [hydron]: CHEBI:15378; formula H, charge 1; SMILES [H+]
Reaction SMILES (left to right): CCCCC/C=C\CC(O)/C=C/C=C\C/C=C\CCCC(=O)[O-].CC1=C(C)C=C2C(=C1)NC1=C(NC(=O)NC1=O)N2C[C@H](O)[C@H](O)[C@H](O)COP(=O)([O-])[O-].O=O>>O=C([O-])CCC/C=C\C/C=C\C=C\C(O)C/C=C\CCCCCO.CC1=C(C)C=C2C(=C1)/N=C1/C(=O)[N-]C(=O)N=C1N2C[C@H](O)[C@H](O)[C@H](O)COP(=O)([O-])[O-].[H]O[H].[H+]
Status: approved, chemically balanced.

Enzymes curated in Swiss-Prot (3 proteins, 1 organisms):
- Homo sapiens (Human): CYP4F2, Cytochrome P450 4F2 (P78329; physiological direction left-to-right; experimental; PMID:10833273); CYP4F3, Cytochrome P450 4F3 (Q08477; physiological direction left-to-right; experimental; PMID:15364545, PMID:9675028); CYP4F11, Cytochrome P450 4F11 (Q9HBI6; physiological direction left-to-right; curator inference; PMID:37373382)

Literature: PMID:9675028, PMID:15364545, PMID:37373382, PMID:10833273

These participants make up RHEA:48664: 12-hydroxy-(5Z,8Z,10E,14Z)-eicosatetraenoate + reduced [NADPH--hemoprotein reductase] + O2 = 12,20-dihydroxy-(5Z,8Z,10E,14Z)-eicosatetraenoate + oxidized [NADPH--hemoprotein reductase] + H2O + H(+)
Gene Ontology function: GO:0102033 long-chain fatty acid omega-hydroxylase activity
Specific form of: an omega-methyl-long-chain fatty acid + reduced [NADPH--hemoprotein reductase] + O2 = an omega-hydroxy-long-chain fatty acid + oxidized [NADPH--hemoprotein reductase] + H2O + H(+) (RHEA:56748)
